Reaction: CO2 (MNXM13) + (R)-4'-phosphopantetheine (MNXM373) = H(+) (MNXM1) + N-[(R)-4-phosphopantothenoyl]-L-cysteine (MNXM730898)
Mass and charge balanced.
Compounds:
- CO2 (MNXM13; chebi:16526), CO2, charge 0, SMILES O=C=O
- (R)-4'-phosphopantetheine (MNXM373; chebi:61723), C11H21N2O7PS, charge -2, SMILES CC(C)(COP(=O)([O-])[O-])[C@@H](O)C(=O)NCCC(=O)NCCS
- H(+) (MNXM1; mnx:PROTON), H, charge 1, SMILES [H+]
- N-[(R)-4-phosphopantothenoyl]-L-cysteine (MNXM730898; chebi:59458), C12H20N2O9PS, charge -3, SMILES CC(C)(COP(=O)([O-])[O-])[C@@H](O)C(=O)NCCC(=O)N[C@@H](CS)C(=O)[O-]

The same reaction in each source database:
- BiGG: CO2 CO2 + Pantetheine 4'-phosphate = N-((R)-4-Phosphopantothenoyl)-L-cysteine + H+
- BiGG: CO2 CO2 + Pantetheine 4'-phosphate = H+ + N-((R)-4-Phosphopantothenoyl)-L-cysteine
- KEGG: (R)-4'-Phosphopantothenoyl-L-cysteine <=> Pantetheine 4'-phosphate + CO2
- MetaCyc: H+ + (R)-4'-phosphopantothenoyl-L-cysteine => 4'-phosphopantetheine + CO2
- Rhea: N-[(R)-4-phosphopantothenoyl]-L-cysteine + H(+) = (R)-4'-phosphopantetheine + CO2
- SABIO-RK: (R)-4'-Phosphopantothenoyl-L-cysteine = CO2 + 4'-Phosphopantetheine
- ModelSEED: H+ + (R)-4'-Phosphopantothenoyl-L-cysteine = CO2 + Phosphopantetheine
- VMH: h + N-((R)-4-Phosphopantothenoyl)-L-cysteine => Carbon dioxide + Pantetheine 4-phosphate

Names: Phosphopantothenoylcysteine decarboxylase; N-[(R)-4-Phosphopantothenoyl]-L-cysteine carboxy-lyase Pantothenate and CoA biosynthesis; N-[(R)-4'-phosphopantothenoyl]-L-cysteine carboxy-lyase; N-[(R)-4'-Phosphopantothenoyl]-L-cysteine carboxy-lyase; 4-phosphopantothenoyl-L-cysteine decarboxylase; 4-phosphopantotheoylcysteine decarboxylase; N-[(R)-4'-phosphopantothenoyl]-L-cysteine carboxy-lyase (pantotheine-4'-phosphate-forming); PPC-decarboxylase; R03269; phosphopantothenoylcysteine decarboxylase; phosphopantothenoylcysteinedecarboxylase
EC numbers: 4.1.1.36 (phosphopantothenoylcysteine decarboxylase)
Source identifiers: BiGG PPCDC, BiGG r0614, KEGG R03269, MetaCyc P-PANTOCYSDECARB-RXN, Rhea 16793, SABIO-RK 3090, ModelSEED rxn02341, VMH PPCDC, VMH r0614
MetaNetX MNXR103098
